AKT/P13K Signalling Pathway, (b) The molecular mechanism of KGN induced Smad/TGFB Pathway, and (c) IL-6/Stat3 Pathway
Nanomedicine-Driven Approaches for Kartogenin Delivery: Advancing Chondrogenic Differentiation and Cartilage Regeneration in Tissue Engineering. Samapika Bhuyan, et al. Int J Nanomedicine. 2025;20(NA). PMC12174920, F5

(a) AKT/P13K Signalling Pathway, (b) The molecular mechanism of KGN induced Smad/TGF-β Pathway, and (c) IL-6/Stat3 Pathway.51,52
